Permethrin (part 3 of 5)
Rattus norvegicus, Comparative Toxicogenomics Database, MeSH D026023

- [Permethrin co-treated with DEET] results in increased methylation of KCTD6 gene (PMID 33148267)
- [Permethrin co-treated with DEET] results in decreased methylation of KDM4A gene (PMID 33148267)
- [Permethrin co-treated with DEET] results in increased methylation of KDSR gene (PMID 33148267)
- [Permethrin co-treated with DEET] results in decreased methylation of KGD4 gene (PMID 33148267)
- [Permethrin co-treated with DEET] results in increased methylation of KIAA1328 gene (PMID 33148267)
- [Permethrin co-treated with DEET] results in decreased methylation of KIF13A gene (PMID 33148267)
- [Permethrin co-treated with DEET] results in decreased methylation of KIF21A gene (PMID 33148267)
- [Permethrin co-treated with DEET] results in decreased methylation of KIF5C gene (PMID 33148267)
- [Permethrin co-treated with DEET] results in decreased methylation of KIF6 gene (PMID 33148267)
- [Permethrin co-treated with DEET] results in decreased methylation of KITLG gene (PMID 33148267)
- [Permethrin co-treated with DEET] results in decreased methylation of KIZ gene (PMID 33148267)
- [Permethrin co-treated with DEET] results in decreased methylation of KLC1 gene (PMID 33148267)
- [Permethrin co-treated with DEET] results in decreased methylation of KLF12 gene (PMID 33148267)
- [Permethrin co-treated with DEET] results in decreased methylation of KLHL5 gene (PMID 33148267)
- [Permethrin co-treated with DEET] results in decreased methylation of KLK5 gene (PMID 33148267)
- [Permethrin co-treated with DEET] results in decreased methylation of KLRB1 gene (PMID 33148267)
- [Permethrin co-treated with DEET] results in increased methylation of KLRB1B gene (PMID 33148267)
- [Permethrin co-treated with DEET] results in decreased methylation of KRT20 gene (PMID 33148267)
- [Permethrin co-treated with DEET] results in decreased methylation of KSR1 gene (PMID 33148267)
- [Permethrin co-treated with DEET] affects the methylation of KSR2 gene (PMID 33148267)
- [Permethrin co-treated with DEET] results in increased methylation of KYNU gene (PMID 33148267)
- [Permethrin co-treated with DEET] results in increased methylation of LAMA2 gene (PMID 33148267)
- [Permethrin co-treated with DEET] results in decreased methylation of LAMC3 gene (PMID 33148267)
- [Permethrin co-treated with DEET] affects the methylation of LARGE1 gene (PMID 33148267)
- [Permethrin co-treated with DEET] results in increased methylation of LAX1 gene (PMID 33148267)
- [Permethrin co-treated with DEET] results in decreased methylation of LBHD2 gene (PMID 33148267)
- [Permethrin co-treated with DEET] results in decreased methylation of LCORL gene (PMID 33148267)
- [Permethrin co-treated with DEET] results in decreased methylation of LDLRAD3 gene (PMID 33148267)
- [Permethrin co-treated with DEET] results in decreased methylation of LDLRAD4 gene (PMID 33148267)
- [Permethrin co-treated with DEET] results in decreased methylation of LEFTY1 gene (PMID 33148267)
- [Permethrin co-treated with DEET] results in decreased methylation of LGALS3 gene (PMID 33148267)
- [Pyridostigmine Bromide co-treated with DEET co-treated with Permethrin] results in increased expression of LHPP mRNA (PMID 28659758)
- [Permethrin co-treated with DEET] results in increased methylation of LIMA1 gene (PMID 33148267)
- [Permethrin co-treated with DEET] results in increased methylation of LMO7 gene (PMID 33148267)
- [Permethrin co-treated with DEET] results in increased methylation of LMOD1 gene (PMID 33148267)
- [Permethrin co-treated with DEET] results in decreased methylation of LONRF2 gene (PMID 33148267)
- [Permethrin co-treated with DEET] results in decreased methylation of LOX gene (PMID 33148267)
- [Permethrin co-treated with DEET] affects the methylation of LOXHD1 gene (PMID 33148267)
- [Permethrin co-treated with DEET] results in decreased methylation of LPCAT3 gene (PMID 33148267)
- [Permethrin co-treated with DEET] affects the methylation of LPP gene (PMID 33148267)
- [Permethrin co-treated with DEET] results in decreased methylation of LRP5 gene (PMID 33148267)
- [Permethrin co-treated with DEET] affects the methylation of LRRC4C gene (PMID 33148267)
- [Permethrin co-treated with DEET] results in decreased methylation of LRRC74B gene (PMID 33148267)
- [Permethrin co-treated with DEET] results in decreased methylation of LRRC8A gene (PMID 33148267)
- [Permethrin co-treated with DEET] results in increased methylation of LRRK2 gene (PMID 33148267)
- [Permethrin co-treated with DEET] results in decreased methylation of LSAMP gene (PMID 33148267)
- [Permethrin co-treated with DEET] results in decreased methylation of LTBP2 gene (PMID 33148267)
- [Permethrin co-treated with DEET] affects the methylation of MAD1L1 gene (PMID 33148267)
- [Permethrin co-treated with DEET] results in increased methylation of MAGI2 gene (PMID 33148267)
- [Permethrin co-treated with DEET] results in increased methylation of MALRD1 gene (PMID 33148267)
- [Permethrin co-treated with DEET] affects the methylation of MAML2 gene (PMID 33148267)
- [Permethrin co-treated with DEET] results in decreased methylation of MAN1C1 gene (PMID 33148267)
- [Permethrin co-treated with DEET] results in decreased methylation of MAP1B gene (PMID 33148267)
- [DEET co-treated with Permethrin] results in decreased expression of MAP2 protein (PMID 11681848)
- [Permethrin co-treated with DEET] results in increased methylation of MAP2K6 gene (PMID 33148267)
- [Permethrin co-treated with DEET] results in increased methylation of MAP4K3 gene (PMID 33148267)
- Matrines inhibits the reaction [Permethrin results in increased phosphorylation of MAPK1 protein] (PMID 31621018)
- [Pyridostigmine Bromide co-treated with DEET co-treated with Permethrin] results in increased expression of MAPK1 mRNA (PMID 28659758)
- Matrines inhibits the reaction [Permethrin results in increased phosphorylation of MAPK3 protein] (PMID 31621018)
- [Pyridostigmine Bromide co-treated with DEET co-treated with Permethrin] results in increased expression of MAPK3 mRNA (PMID 28659758)
- [Permethrin co-treated with DEET] results in increased methylation of MAPRE1 gene (PMID 33148267)
- [Permethrin co-treated with DEET] results in increased methylation of MATN1 gene (PMID 33148267)
- [Permethrin co-treated with DEET] results in decreased methylation of MCFD2 gene (PMID 33148267)
- [Permethrin co-treated with DEET] affects the methylation of MCTP1 gene (PMID 33148267)
- [Permethrin co-treated with DEET] results in increased methylation of MDFIC gene (PMID 33148267)
- [Permethrin co-treated with DEET] results in decreased methylation of MDGA1 gene (PMID 33148267)
- [Permethrin co-treated with DEET] results in decreased methylation of MED13L gene (PMID 33148267)
- [Permethrin co-treated with DEET] results in decreased methylation of MEGF9 gene (PMID 33148267)
- [Permethrin co-treated with DEET] results in increased methylation of METTL24 gene (PMID 33148267)
- [Permethrin co-treated with DEET] results in decreased methylation of MFSD1 gene (PMID 33148267)
- [Permethrin co-treated with DEET] results in increased methylation of MGMT gene (PMID 33148267)
- [Permethrin co-treated with DEET] results in decreased methylation of MICAL3 gene (PMID 33148267)
- [Permethrin co-treated with DEET] results in increased methylation of MICU2 gene (PMID 33148267)
- [Permethrin co-treated with DEET] results in decreased methylation of MIPOL1 gene (PMID 33148267)
- [Permethrin co-treated with DEET] results in decreased methylation of MIR6329 gene (PMID 33148267)
- [Permethrin co-treated with DEET] results in decreased methylation of MITF gene (PMID 33148267)
- [Permethrin co-treated with DEET] results in increased methylation of MKX gene (PMID 33148267)
- [Permethrin co-treated with DEET] results in decreased methylation of MLLT10 gene (PMID 33148267)
- [Permethrin co-treated with DEET] results in decreased methylation of MLNR gene (PMID 33148267)
- [Permethrin co-treated with DEET] results in decreased methylation of MMD gene (PMID 33148267)
- [Permethrin co-treated with DEET] results in increased methylation of MMD2 gene (PMID 33148267)
- [Permethrin co-treated with DEET] results in decreased methylation of MMP7 gene (PMID 33148267)
- [Permethrin co-treated with DEET] results in increased methylation of MN1 gene (PMID 33148267)
- [Permethrin co-treated with DEET] results in decreased methylation of MON2 gene (PMID 33148267)
- [Permethrin co-treated with DEET] results in decreased methylation of MORC3 gene (PMID 33148267)
- [Pyridostigmine Bromide co-treated with DEET co-treated with Permethrin] results in increased expression of MPO mRNA (PMID 28659758)
- [Permethrin co-treated with DEET] results in decreased methylation of MSI1 gene (PMID 33148267)
- [Permethrin co-treated with DEET] results in decreased methylation of MSI2 gene (PMID 33148267)
- [Permethrin co-treated with DEET] results in increased methylation of MSRA gene (PMID 33148267)
- [Permethrin co-treated with DEET] results in decreased methylation of MSRB3 gene (PMID 33148267)
- [Permethrin co-treated with DEET] results in decreased methylation of MTCL2 gene (PMID 33148267)
- [Permethrin co-treated with DEET] results in decreased methylation of MTMR7 gene (PMID 33148267)
- [Permethrin co-treated with DEET] results in decreased methylation of MTRR gene (PMID 33148267)
- [Permethrin co-treated with DEET] results in decreased methylation of MTUS2 gene (PMID 33148267)
- [Permethrin co-treated with DEET] results in decreased methylation of MUC5B gene (PMID 33148267)
- [Permethrin co-treated with DEET] results in decreased methylation of MUG1 gene (PMID 33148267)
- [Permethrin co-treated with DEET] results in increased methylation of MXI1 gene (PMID 33148267)
- [Permethrin co-treated with DEET] results in decreased methylation of MYCBP2 gene (PMID 33148267)
- [Permethrin co-treated with DEET] results in decreased methylation of MYCN gene (PMID 33148267)
- [Permethrin co-treated with DEET] results in increased methylation of MYO18B gene (PMID 33148267)
- [Permethrin co-treated with DEET] results in decreased methylation of MYO1B gene (PMID 33148267)
- [Permethrin co-treated with DEET] results in increased methylation of MYO6 gene (PMID 33148267)
- [Permethrin co-treated with DEET] results in increased methylation of MYRIP gene (PMID 33148267)
- [Permethrin co-treated with DEET] results in decreased methylation of MYT1L gene (PMID 33148267)
- [Permethrin co-treated with DEET] results in decreased methylation of NAALAD2 gene (PMID 33148267)
- [Permethrin co-treated with DEET] results in decreased methylation of NAP1L1 gene (PMID 33148267)
- [Permethrin co-treated with DEET] results in decreased methylation of NAT8F3 gene (PMID 33148267)
- [Permethrin co-treated with DEET] results in decreased methylation of NCOA7 gene (PMID 33148267)
- [Pyridostigmine Bromide co-treated with DEET co-treated with Permethrin] results in increased expression of NDUFA11 mRNA (PMID 28659758)
- [Pyridostigmine Bromide co-treated with DEET co-treated with Permethrin] results in increased expression of NDUFA8 mRNA (PMID 28659758)
- [Pyridostigmine Bromide co-treated with DEET co-treated with Permethrin] results in increased expression of NDUFA9 mRNA (PMID 28659758)
- [Pyridostigmine Bromide co-treated with DEET co-treated with Permethrin] results in increased expression of NDUFB3 mRNA (PMID 28659758)
- [Pyridostigmine Bromide co-treated with DEET co-treated with Permethrin] results in increased expression of NDUFB5 mRNA (PMID 28659758)
- [Permethrin co-treated with DEET] results in decreased methylation of NDUFS4 gene (PMID 33148267)
- [Pyridostigmine Bromide co-treated with DEET co-treated with Permethrin] results in increased expression of NDUFS6 mRNA (PMID 28659758)
- [Pyridostigmine Bromide co-treated with DEET co-treated with Permethrin] results in increased expression of NDUFS7 mRNA (PMID 28659758)
- [Pyridostigmine Bromide co-treated with DEET co-treated with Permethrin] results in increased expression of NDUFS8 mRNA (PMID 28659758)
- [Pyridostigmine Bromide co-treated with DEET co-treated with Permethrin] results in increased expression of NDUFV1 mRNA (PMID 28659758)
- [Permethrin co-treated with DEET] results in decreased methylation of NEBL gene (PMID 33148267)
- [Permethrin co-treated with DEET] affects the methylation of NEDD4L gene (PMID 33148267)
- [Permethrin co-treated with DEET] results in decreased methylation of NEGR1 gene (PMID 33148267)
- [Permethrin co-treated with DEET] results in increased methylation of NELL1 gene (PMID 33148267)
- [Permethrin co-treated with DEET] results in increased methylation of NELL2 gene (PMID 33148267)
- [Permethrin co-treated with DEET] results in decreased methylation of NEURL1 gene (PMID 33148267)
- [Permethrin co-treated with DEET] results in increased methylation of NEUROG2 gene (PMID 33148267)
- [Permethrin co-treated with DEET] results in decreased methylation of NFAM1 gene (PMID 33148267)
- [Permethrin co-treated with DEET] results in increased methylation of NFATC2 gene (PMID 33148267)
- [Pyridostigmine Bromide co-treated with DEET co-treated with Permethrin] results in increased expression of and affects the localization of NFE2L2 protein (PMID 28659758)
- [Permethrin co-treated with DEET] results in decreased methylation of NFIA gene (PMID 33148267)
- [Pyridostigmine Bromide co-treated with DEET co-treated with Permethrin] results in increased expression of NFKB1 mRNA (PMID 28659758)
- [Pyridostigmine Bromide co-treated with DEET co-treated with Permethrin] results in increased expression of NGF mRNA (PMID 28659758)
- [Permethrin co-treated with DEET] results in decreased methylation of NIPA1 gene (PMID 33148267)
- [Permethrin co-treated with DEET] results in decreased methylation of NIPAL2 gene (PMID 33148267)
- [Permethrin co-treated with DEET] results in decreased methylation of NISCH gene (PMID 33148267)
- [Permethrin co-treated with DEET] results in decreased methylation of NKAIN2 gene (PMID 33148267)
- [Permethrin co-treated with DEET] results in increased methylation of NLRC4 gene (PMID 33148267)
- [Permethrin co-treated with DEET] results in increased methylation of NLRP9 gene (PMID 33148267)
- [Permethrin co-treated with DEET] results in increased methylation of NOMO1 gene (PMID 33148267)
- [Permethrin co-treated with DEET] results in decreased methylation of NOS1 gene (PMID 33148267)
- [Permethrin co-treated with DEET] results in increased methylation of NOX3 gene (PMID 33148267)
- [Permethrin co-treated with DEET] results in decreased methylation of NPAS2 gene (PMID 33148267)
- [Permethrin co-treated with DEET] results in decreased methylation of NPHP4 gene (PMID 33148267)
- [Pyridostigmine Bromide co-treated with DEET co-treated with Permethrin] results in increased expression of NQO1 mRNA (PMID 28659758)
- [Permethrin co-treated with DEET] results in increased methylation of NR1H4 gene (PMID 33148267)
- Permethrin binds to and results in increased activity of NR1I2 protein (PMID 31538121)
- Permethrin binds to and results in increased activity of NR1I3 protein (PMID 31538121)
- Glutathione inhibits the reaction [Permethrin results in increased expression of NR4A2 mRNA] (PMID 28943456)
- Tocotrienols inhibits the reaction [Permethrin results in increased expression of NR4A2 mRNA] (PMID 28943456)
- [Permethrin co-treated with DEET] results in increased methylation of NRG1 gene (PMID 33148267)
- [Permethrin co-treated with DEET] affects the methylation of NRG2 gene (PMID 33148267)
- [Permethrin co-treated with DEET] results in increased methylation of NRXN1 gene (PMID 33148267)
- [Permethrin co-treated with DEET] results in decreased methylation of NRXN3 gene (PMID 33148267)
- [Permethrin co-treated with DEET] results in decreased methylation of NSF gene (PMID 33148267)
- [Permethrin co-treated with DEET] results in decreased methylation of NSL1 gene (PMID 33148267)
- [Permethrin co-treated with DEET] results in decreased methylation of NSUN3 gene (PMID 33148267)
- [Permethrin co-treated with DEET] results in increased methylation of NTMT2 gene (PMID 33148267)
- [Permethrin co-treated with DEET] results in increased methylation of NTNG1 gene (PMID 33148267)
- [Permethrin co-treated with DEET] results in decreased methylation of NTRK2 gene (PMID 33148267)
- [Permethrin co-treated with DEET] results in increased methylation of NUAK2 gene (PMID 33148267)
- [Pyridostigmine Bromide co-treated with DEET co-treated with Permethrin] results in increased expression of NUDT1 mRNA (PMID 28659758)
- [Permethrin co-treated with DEET] results in decreased methylation of NUP107 gene (PMID 33148267)
- [Permethrin co-treated with DEET] results in decreased methylation of NYAP2 gene (PMID 33148267)
- [Permethrin co-treated with DEET] results in increased methylation of ODF1 gene (PMID 33148267)
- [Permethrin co-treated with DEET] results in decreased methylation of OLFM1 gene (PMID 33148267)
- [Permethrin co-treated with DEET] results in increased methylation of OLR1090 gene (PMID 33148267)
- [Permethrin co-treated with DEET] results in decreased methylation of OMD gene (PMID 33148267)
- [Permethrin co-treated with DEET] results in increased methylation of OOSP2 gene (PMID 33148267)
- [Permethrin co-treated with DEET] results in increased methylation of OR13J1 gene (PMID 33148267)
- [Permethrin co-treated with DEET] results in decreased methylation of OR1E35B gene (PMID 33148267)
- [Permethrin co-treated with DEET] results in decreased methylation of OR4C108 gene (PMID 33148267)
- [Permethrin co-treated with DEET] results in decreased methylation of OR4G16 gene (PMID 33148267)
- [Permethrin co-treated with DEET] results in increased methylation of OR52E15B gene (PMID 33148267)
- [Permethrin co-treated with DEET] results in increased methylation of OR5H17 gene (PMID 33148267)
- [Permethrin co-treated with DEET] results in decreased methylation of OSBP2 gene (PMID 33148267)
- [Permethrin co-treated with DEET] results in decreased methylation of OSBPL1A gene (PMID 33148267)
- [Permethrin co-treated with DEET] results in decreased methylation of OXR1 gene (PMID 33148267)
- [Permethrin co-treated with DEET] results in increased methylation of P2RX4 gene (PMID 33148267)
- [Permethrin co-treated with DEET] results in decreased methylation of PABPC6 gene (PMID 33148267)
- [Permethrin co-treated with DEET] results in increased methylation of PACS2 gene (PMID 33148267)
- [Permethrin co-treated with DEET] results in increased methylation of PADI3 gene (PMID 33148267)
- [Permethrin co-treated with DEET] results in increased methylation of PARD3 gene (PMID 33148267)
- [Permethrin co-treated with DEET] results in increased methylation of PARD3B gene (PMID 33148267)
- [Pyridostigmine Bromide co-treated with DEET co-treated with Permethrin] results in increased expression of PARK7 mRNA (PMID 28659758)
- [Permethrin co-treated with DEET] results in decreased methylation of PARP8 gene (PMID 33148267)
- [Permethrin co-treated with DEET] results in increased methylation of PARVB gene (PMID 33148267)
- [Permethrin co-treated with DEET] results in decreased methylation of PAX3 gene (PMID 33148267)
- [Permethrin co-treated with DEET] results in decreased methylation of PAX5 gene (PMID 33148267)
- [Permethrin co-treated with DEET] results in decreased methylation of PAX7 gene (PMID 33148267)
- [Permethrin co-treated with DEET] affects the methylation of PAXIP1 gene (PMID 33148267)
- [Permethrin co-treated with DEET] results in decreased methylation of PCGF3 gene (PMID 33148267)
- [Permethrin co-treated with DEET] results in decreased methylation of PCNX1 gene (PMID 33148267)
- [Permethrin co-treated with DEET] results in decreased methylation of PCOLCE2 gene (PMID 33148267)
- [Permethrin co-treated with DEET] results in increased methylation of PCP4 gene (PMID 33148267)
- [Permethrin co-treated with DEET] results in decreased methylation of PCSK1 gene (PMID 33148267)
- [Permethrin co-treated with DEET] results in decreased methylation of PCSK2 gene (PMID 33148267)
- [Permethrin co-treated with DEET] results in decreased methylation of PDE3A gene (PMID 33148267)
- [Permethrin co-treated with DEET] results in increased methylation of PDE4DIP gene (PMID 33148267)
- [Permethrin co-treated with DEET] results in decreased methylation of PDE7B gene (PMID 33148267)
- [Permethrin co-treated with DEET] results in increased methylation of PDE8B gene (PMID 33148267)
- [Permethrin co-treated with DEET] results in decreased methylation of PDGFC gene (PMID 33148267)
- [Permethrin co-treated with DEET] results in decreased methylation of PDP1 gene (PMID 33148267)
- [Permethrin co-treated with DEET] results in increased methylation of PDZD2 gene (PMID 33148267)
- [Permethrin co-treated with DEET] results in increased methylation of PDZRN4 gene (PMID 33148267)
- [Permethrin co-treated with DEET] results in decreased methylation of PER3 gene (PMID 33148267)
- [Permethrin co-treated with DEET] results in increased methylation of PFDN1 gene (PMID 33148267)
- [Permethrin co-treated with DEET] results in increased methylation of PGM5 gene (PMID 33148267)
- [Permethrin co-treated with DEET] results in decreased methylation of PHC3 gene (PMID 33148267)
- [Permethrin co-treated with DEET] results in decreased methylation of PHF2 gene (PMID 33148267)
- [Permethrin co-treated with DEET] results in decreased methylation of PHF3 gene (PMID 33148267)
- [Permethrin co-treated with DEET] results in decreased methylation of PHLPP1 gene (PMID 33148267)
- [Permethrin co-treated with DEET] results in decreased methylation of PIEZO1 gene (PMID 33148267)
- [Permethrin co-treated with DEET] results in increased methylation of PIK3CB gene (PMID 33148267)
- [Permethrin co-treated with DEET] results in increased methylation of PIKFYVE gene (PMID 33148267)
- [Permethrin co-treated with DEET] results in increased methylation of PITPNM2 gene (PMID 33148267)
- [Permethrin co-treated with DEET] results in increased methylation of PKD2 gene (PMID 33148267)
- [Permethrin co-treated with DEET] results in decreased methylation of PKP1 gene (PMID 33148267)
- [Permethrin co-treated with DEET] results in increased methylation of PLB1 gene (PMID 33148267)
- [Permethrin co-treated with DEET] results in decreased methylation of PLCB4 gene (PMID 33148267)
- [Permethrin co-treated with DEET] results in decreased methylation of PLEKHA5 gene (PMID 33148267)
- [Permethrin co-treated with DEET] results in increased methylation of PLEKHA7 gene (PMID 33148267)
- [Permethrin co-treated with DEET] results in increased methylation of PLEKHO1 gene (PMID 33148267)
- [Permethrin co-treated with DEET] results in decreased methylation of PLPP1 gene (PMID 33148267)
- [Permethrin co-treated with DEET] results in increased methylation of PLPPR4 gene (PMID 33148267)
- [Permethrin co-treated with DEET] results in decreased methylation of PLXNC1 gene (PMID 33148267)
- [Permethrin co-treated with DEET] results in decreased methylation of PNPLA7 gene (PMID 33148267)
- [Permethrin co-treated with DEET] results in increased methylation of POC5 gene (PMID 33148267)
- [Permethrin co-treated with DEET] results in increased methylation of PODNL1 gene (PMID 33148267)
- [Permethrin co-treated with DEET] results in decreased methylation of PODXL gene (PMID 33148267)
- [Permethrin co-treated with DEET] results in increased methylation of POLR2K gene (PMID 33148267)
- [Permethrin co-treated with DEET] affects the methylation of POTEM gene (PMID 33148267)
- [Permethrin co-treated with DEET] results in decreased methylation of POU2F2 gene (PMID 33148267)
- [Permethrin co-treated with DEET] results in decreased methylation of POU6F1 gene (PMID 33148267)
- [Pyridostigmine Bromide co-treated with DEET co-treated with Permethrin] results in increased expression of PPA1 mRNA (PMID 28659758)
- [Permethrin co-treated with DEET] results in decreased methylation of PPEF2 gene (PMID 33148267)
- [Permethrin co-treated with DEET] results in increased methylation of PPIL1 gene (PMID 33148267)
- [Permethrin co-treated with DEET] results in decreased methylation of PPM1E gene (PMID 33148267)
- [Permethrin co-treated with DEET] results in decreased methylation of PPM1H gene (PMID 33148267)
- [Permethrin co-treated with DEET] results in decreased methylation of PPP1R12A gene (PMID 33148267)
- [Permethrin co-treated with DEET] results in increased methylation of PPP1R12B gene (PMID 33148267)
- [Permethrin co-treated with DEET] results in increased methylation of PPP1R36 gene (PMID 33148267)
- [Permethrin co-treated with DEET] results in increased methylation of PPP2R2D gene (PMID 33148267)
- [Permethrin co-treated with DEET] results in decreased methylation of PRC1 gene (PMID 33148267)
- [Permethrin co-treated with DEET] affects the methylation of PRDM16 gene (PMID 33148267)
- [Permethrin co-treated with DEET] results in decreased methylation of PRDM2 gene (PMID 33148267)
- [Permethrin co-treated with DEET] results in decreased methylation of PRDM6 gene (PMID 33148267)
- [Pyridostigmine Bromide co-treated with DEET co-treated with Permethrin] results in increased expression of PRDX1 mRNA (PMID 28659758)
- [Pyridostigmine Bromide co-treated with DEET co-treated with Permethrin] results in increased expression of PRDX2 mRNA (PMID 28659758)
- [Pyridostigmine Bromide co-treated with DEET co-treated with Permethrin] results in increased expression of PRDX5 mRNA (PMID 28659758)
- [Pyridostigmine Bromide co-treated with DEET co-treated with Permethrin] results in increased expression of PRDX6 mRNA (PMID 28659758)
- [Permethrin co-treated with DEET] results in decreased methylation of PREP gene (PMID 33148267)
- [Permethrin co-treated with DEET] results in decreased methylation of PRF1 gene (PMID 33148267)
- [Pyridostigmine Bromide co-treated with DEET co-treated with Permethrin] results in increased expression of PRKACA mRNA (PMID 28659758)
- [Permethrin co-treated with DEET] results in decreased methylation of PRKACB gene (PMID 33148267)
- [Permethrin co-treated with DEET] results in increased methylation of PRKAG2 gene (PMID 33148267)
- [Permethrin co-treated with DEET] results in decreased methylation of PRKCA gene (PMID 33148267)
- [Permethrin co-treated with DEET] results in decreased methylation of PRKCB gene (PMID 33148267)
- [Permethrin co-treated with DEET] results in increased methylation of PRKCH gene (PMID 33148267)
- [Permethrin co-treated with DEET] results in increased methylation of PRKCQ gene (PMID 33148267)
- [Permethrin co-treated with DEET] affects the methylation of PRKCZ gene (PMID 33148267)
- [Permethrin co-treated with DEET] results in decreased methylation of PRKG2 gene (PMID 33148267)
- [Permethrin co-treated with DEET] results in decreased methylation of PRMT8 gene (PMID 33148267)
- [Pyridostigmine Bromide co-treated with DEET co-treated with Permethrin] results in increased expression of PRNP mRNA (PMID 28659758)
- [Permethrin co-treated with DEET] results in increased methylation of PROK2 gene (PMID 33148267)
- [Permethrin co-treated with DEET] results in increased methylation of PRTFDC1 gene (PMID 33148267)
